MNXR142887: Exchange of 3-Keto-beta-D-galactose

Reaction: 3-keto-beta-D-galactose [side 1] = 3-keto-beta-D-galactose [side 2]
Mass and charge balanced. Transport between compartments.
Compounds:
- 3-keto-beta-D-galactose (MNXM1103441; chebi:27453), C6H10O6, charge 0, SMILES O=C1[C@@H](O)[C@H](O)O[C@H](CO)[C@@H]1O

The same reaction in each source database:
- BiGG EX_HC01440_e (Exchange of 3-Keto-beta-D-galactose): 3-Keto-beta-D-galactose [model boundary] = 3-Keto-beta-D-galactose [extracellular]
